Pathway figure: Modification of the HIF-mediated switch to anaerobic respiration in osteoclasts.Notes: Osteoclasts specifically increase flux through both the glycolytic pathway and mitochondrial ETC to provide ATP and ROS necessary for bone resorption
Paper: Hypoxic regulation of osteoclast differentiation and bone resorption activity. Helen J Knowles. Hypoxia (Auckl). 2015;3:73-82. PMC5045091, Figure 2
Text mining of the figure suggests these Homo sapiens genes: PDK1, PFKFB4, ALDOC, NFATC1

Caption: Modification of the HIF-mediated switch to anaerobic respiration in osteoclasts.Notes: Osteoclasts specifically increase flux through both the glycolytic pathway and mitochondrial ETC to provide ATP and ROS necessary for bone resorption. HIF-regulated genes are shown in red. Green type indicates downstream effects of modulation of HIF target genes.Abbreviations: Glut-1, glucose transporter 1; ATP, adenosine triphosphate; PGK1, phosphoglycerate kinase 1; PFKFB4, 6-phosphofructo-2-kinase/fructose-2, 6-biphosphatase 4; ALDOC, aldolase C; LDHA, lactate dehydrogenase A; PDH, pyruvate dehydrogenase; PDK1, pyruvate dehydrogenase kinase 1; TCA, tricarboxylic acid; COX4-1/2, cytochrome c oxidase subunit 4 isoform 1/2; ETC, electron transport chain; ROS, reactive oxygen species; HIF, hypoxia-inducible factor; NFκB, nuclear factor kappa B; NFATc1, nuclear factor of activated T-cells, cytoplasmic, calcineurin-dependent 1; CREB, cAMP response element-binding protein; LON, lon protease homologue, mitochondrial; ADP, adenosine diphosphate; coA, co-enzyme A.
